Relations of Homo sapiens RAB13 in Comparative Toxicogenomics Database, through Pathway Commons
Pathway Commons computed the links between genes from records about chemicals. Many just mean that two genes share a chemical or a treatment in the cited papers.

RAB13 has its expression controlled by NOG [PMID 27188386].
RAB13 is affected by 4,4'-sulfonyldiphenol [PMID 34186270]; 5-aza-2'-deoxycytidine [PMID 19194470]; 5-azacytidine [PMID 19194470]; Arsenic Trioxide [PMID 20458559]; Bisphenol B [PMID 34186270]; FR900359 [PMID 37730182]; N(alpha)-methyl-L-tryptophan [PMID 31054353]; aflatoxin B1 [PMID 27153756]; all-trans-retinoic acid [PMID 33167477]; bisphenol A [PMID 22576693, 28505145, 28739533, 30816183, 32528016, 33296240 and 4 more]; dibenzo[a,l]pyrene [PMID 31255691]; dicrotophos [PMID 28302478]; dorsomorphin [PMID 27188386]; hydralazine [PMID 17183730]; ivermectin [PMID 32959892]; methylmercury chloride [PMID 23179753]; perfluorooctanoic acid [PMID 26879310]; phenobarbital [PMID 19159669]; phenylmercury acetate [PMID 26272509, 27188386]; sunitinib [PMID 31533062]; trichostatin A [PMID 24935251, 26272509, 27188386]; valproic acid [PMID 17183730].